(Z)-alpha-bisabolene (cpd39897) in ModelSEED biochemistry

formula C15H24, charge 0; SMILES CC(C)=CC/C=C(/C)C1CC=C(C)CC1; InChIKey YHBUQBJHSRGZNF-AUWJEWJLSA-N

Synonyms: (9Z)-bisabola-4,7(11),9-triene; 4-[(1Z)-1,5-dimethylhexa-1,4-dien-1-yl]-1-methylcyclohexene; cis-alpha-bisabolene

ChEBI 49241

Formed in:
- Farnesyldiphosphate => PPi + (Z)-alpha-bisabolene (rxn56545)
- (2Z,6E)-Farnesyl diphosphate => PPi + (Z)-alpha-bisabolene (rxn56611)